Pathway figure: Hedgehog signaling pathway
Paper: Design of Hedgehog pathway inhibitors for cancer treatment. Jitender Bariwal, et al. Med Res Rev. 2019 May;39(3):1137-1204. PMC6714585, F1
Candidate Homo sapiens genes, from OCR of the figure and alias matching: SHH, SMO, PTCH1, SUFU, GLI2, GLI3, GLI1, MYC

Caption: Overview of the Hedgehog signaling pathway. Hh, Hedgehog; Shh, Sonic Hedgehog; SMO, Smoothened; SuFu, suppressor of fused; PTCH1, patched1 [Color figure can be viewed at wileyonlinelibrary.com]
